# Sulfathiazole
KEGG compound C11169

Properties:
  Formula: C9H9N3O2S2
  Exact mass: 255.0136
  Mol weight: 255.32

Classification:
  Prodrugs [br08324.html]

Comment:
  Same as: D01047

Cross-references:
  CAS: 72-14-0
  PubChem: 13351
  ChEBI: 9337
  PDB-CCD: YTZ[PDBj]
  J-GLOBAL: J1.425G
